DNAJB1
Type: protein
Organism: Homo sapiens
Identifier: P25685
Protein name: DnaJ homolog subfamily B member 1

Curated causal relations that act on it:
1. MAPKAPK5 (MAP kinase-activated protein kinase 5) up-regulates DNAJB1 by phosphorylation at Ser171 (VTHDLRVsLEEIYSG), Ser151 (VNFGRSRsAQEPARK), Ser149 (TNVNFGRsRSAQEPA).
  Evidence (PMID 24309468; Homo sapiens): Phosphorylation of heat shock protein 40 (hsp40/dnajb1) by mitogen-activated protein kinase-activated protein kinase 5 (mk5/prak). Mk5 phosphorylates hsp40/dnajb1 in vivo at ser-149 or/and ser-151 and ser-171 in the c-terminal domain of hsp40/dnajb1. Mk5 modestly stimulates the atp hydrolyse activity of hsp40/hsp70 complex and enhances the repression of heat shock factor 1 driven transcription by hsp40/dnajb1.